tafamidis
Homo sapiens, Comparative Toxicogenomics Database, MeSH C547076

Interactions in context:
- tafamidis promotes the reaction [TTR protein binds to TTR protein binds to TTR protein binds to TTR protein] (PMID 25595224)
- tafamidis results in increased stability of [TTR protein binds to TTR protein binds to TTR protein binds to TTR protein] (PMID 27093678)

Effects on cell and tissue processes:
- [tafamidis results in increased stability of [TTR protein binds to TTR protein binds to TTR protein binds to TTR protein]] inhibits the reaction [TTR protein results in decreased cellular metabolic process], in Neurons, Cell Line, Tumor (PMID 27093678)
